Cytosolic non-specific dipeptidase (gene CNDP2, UniProt Q96KP4, HMDBP14079); also called CNDP dipeptidase 2, Carnosine dipeptidase II, Epididymis secretory protein Li 13, Glutamate carboxypeptidase-like protein 1, Peptidase A

Organism: Homo sapiens
EC: 3.4.13.18, 3.4.-.-
Specific function: Hydrolyzes a variety of dipeptides including L-carnosine but has a strong preference for Cys-Gly (PubMed:19346245). Acts as a functional tumor suppressor in gastric cancer via activation of the mitogen-activated protein kinase (MAPK) pathway. An elevated level of CNDP2 activates the p38 and JNK MAPK pathways to induce cell apoptosis, and a lower level of CNDP2 activates the ERK MAPK pathway to promote cell proliferation (PubMed:24395568). Isoform 2 may play a role as tumor suppressor in hepatocellular carcinoma (HCC) cells (PubMed:17121880). Catalyzes the production of N-lactoyl-amino acids from lactate and amino acids by reverse proteolysis (PubMed:25964343).
Domains: Peptidase_M20 (PF01546), M20_dimer (PF07687)

Associated metabolites
Prolyl

Pathways
Arginine and proline metabolism (map00330); beta-Alanine metabolism (map00410); Histidine metabolism (SMP00044)

Gene Ontology
Biological process: proteolysis; glutathione biosynthetic process
Cellular component: cytosol; extracellular vesicular exosome; nucleoplasm
Molecular function: metal ion binding; carboxypeptidase activity; peptidase activity; alanylglutamate dipeptidase activity; dipeptidase activity; metallodipeptidase activity

References
PMID 14702039, PMID 15489334, PMID 19608861, PMID 15498874, PMID 12473676, PMID 16177791, PMID 25964343, PMID 22814378, PMID 21269460, PMID 24275569, PMID 22223895, PMID 17121880, PMID 19346245, PMID 24395568